A drug

Properties:
Formula: C15H9FO2
Exact mass: 240.0587
Mol weight: 240.23

Efficacy:
Anticoagulant, Vitamin K antagonist

Targets:
VKORC1

Pathways of the targets:
Ubiquinone and other terpenoid-quinone biosynthesis (hsa00130)

Class:
Blood modifier agent
DG01950  Antithrombotic agent
DG01708  Coumarin anticoagulant
DG01761  Phenindion type coumarin derivative

This drug is Fluindione (INN).
KEGG drug D07969
Also called: Previsccan (TN)

Classification:
Anatomical Therapeutic Chemical (ATC) classification > B BLOOD AND BLOOD FORMING ORGANS > B01 ANTITHROMBOTIC AGENTS > B01A ANTITHROMBOTIC AGENTS > B01AA Vitamin K antagonists > B01AA12 Fluindione
Drug groups > Blood modifier agent > DG01950  Antithrombotic agent > DG01708  Coumarin anticoagulant > DG01761  Phenindion type coumarin derivative
Target-based classification of drugs > Enzymes > Oxidoreductases (EC1) > Vitamin-K-epoxide reductase > VKORC1

Comment:
Phenindione (indandione) derivative
ATC code: B01AA12

Cross-references:
CAS: 957-56-2
PubChem: 96024664
LigandBox: D07969
NIKKAJI: J7.190K
